Organism: Homo sapiens
Category: Drug Action

Compounds and other labels in the diagram
Melphalan

Pathway: Melphalan Drug Metabolism Action Pathway (PW145136)